Catenin beta-1 (CTNNB1) (Catenin beta-1, CTNNB1, UniProt P35222)

Organism: Homo sapiens

Reactions it takes part in
Catenin beta-1 (CTNNB1) => Catenin beta-1 (CTNNB1)
CTNNB1+phosphate + Ub => Catenin beta-1 (CTNNB1) + Ub

Function
Involved in signal transduction through the Wnt pathway. Nuclear beta-catenin it involved in transcriptional regulation by association with transcription factors of the TCF/LEF family